# Phospholipase A1 (pldA, b3821, UniProt P0A921); also called Detergent-resistant phospholipase A, DR-phospholipase A, Outer membrane phospholipase A, OM PLA, OMPLA, Phosphatidylcholine 1-acylhydrolase

Organism: Escherichia coli K-12 MG1655
EC: 3.1.1.32, 3.1.1.4
Location: Cell outer membrane; Multi-pass membrane protein.
General function: Involved in phospholipase activity
Specific function: Has broad substrate specificity including hydrolysis of phosphatidylcholine with phospholipase A2 (EC 3.1.1.4) and phospholipase A1 (EC 3.1.1.32) activities. Strong expression leads to outer membrane breakdown and cell death; is dormant in normal growing cells. Required for efficient secretion of bacteriocins

## Reactions
Phosphatidylcholine + Water <=> 2-Acyl-sn-glycero-3-phosphocholine + Fatty acid
PE(14:0/14:0) + Water <=> 2-Acyl-sn-glycero-3-phosphoethanolamine + Fatty acid
PS(16:0/16:0) + Water <=> 2-Acyl-sn-glycero-3-phosphoserine + Fatty acid
Phosphatidylcholine + Water <=> 2-Acyl-sn-glycero-3-phosphocholine + alpha-Linolenic acid
Phosphatidylcholine + Water <=> Carboxylate + 2-Acylglycerophosphocholine
phosphatidylcholine(1+) => alpha-Linolenic acid + Alpha-Linolenic acid
Phosphatidylcholine + Water => 2-Acylglycerophosphocholine + a carboxylate

## Metabolites
1-Acyl-sn-glycero-3-phosphoethanolamine (N-C12:0); 1-Acyl-sn-glycero-3-phosphoethanolamine (N-C14:0); 1-Acyl-sn-glycero-3-phosphoethanolamine (N-C14:1); 1-Acyl-sn-glycero-3-phosphoethanolamine (N-C16:0); 1-Acyl-sn-glycero-3-phosphoethanolamine (N-C16:1); 1-Acyl-sn-glycero-3-phosphoethanolamine (N-C18:0); 1-Acyl-sn-glycero-3-phosphoethanolamine (N-C18:1); 1-Acyl-sn-glycero-3-phosphoglycerol (N-C12:0); 1-Acyl-sn-glycero-3-phosphoglycerol (N-C14:0); 1-Acyl-sn-glycero-3-phosphoglycerol (N-C14:1); 1-Acyl-sn-glycero-3-phosphoglycerol (N-C16:0); 1-Acyl-sn-glycero-3-phosphoglycerol (N-C16:1); 1-Acyl-sn-glycero-3-phosphoglycerol (N-C18:0); 1-Acyl-sn-glycero-3-phosphoglycerol (N-C18:1); 1-Dodecanoyl-sn-glycerol 3-phosphate; 1-Hexadec-9-enoyl-sn-glycerol 3-phosphate; 1-hexadecanoyl-sn-glycerol 3-phosphate; 1-Octadec-11-enoyl-sn-glycerol 3-phosphate; 1-Octadecanoyl-sn-glycerol 3-phosphate; 1-Tetradec-7-enoyl-sn-glycerol 3-phosphate; 1-Tetradecanoyl-sn-glycerol 3-phosphate; 2-Acyl-sn-glycero-3-phosphoethanolamine (N-C12:0); 2-Acyl-sn-glycero-3-phosphoethanolamine (N-C14:0); 2-Acyl-sn-glycero-3-phosphoethanolamine (N-C14:1); 2-Acyl-sn-glycero-3-phosphoethanolamine (N-C16:0); 2-Acyl-sn-glycero-3-phosphoethanolamine (N-C16:1); 2-Acyl-sn-glycero-3-phosphoethanolamine (N-C18:0); 2-Acyl-sn-glycero-3-phosphoethanolamine (N-C18:1); 2-Acyl-sn-glycero-3-phosphoglycerol (n-C12:0); 2-Acyl-sn-glycero-3-phosphoglycerol (N-C14:0); 2-Acyl-sn-glycero-3-phosphoglycerol (N-C14:1); 2-Acyl-sn-glycero-3-phosphoglycerol (N-C16:0); 2-Acyl-sn-glycero-3-phosphoglycerol (N-C16:1); 2-Acyl-sn-glycero-3-phosphoglycerol (N-C18:0); 2-Acyl-sn-glycero-3-phosphoglycerol (N-C18:1); 2-Acylglycerophosphocholine; 2-dodecanoyl-sn-glycerol 3-phosphate; 2-hexadec-9-enoyl-sn-glycerol 3-phosphate; 2-hexadecanoyl-sn-glycerol 3-phosphate; 2-octadec-11-enoyl-sn-glycerol 3-phosphate; 2-octadecanoyl-sn-glycerol 3-phosphate; 2-tetradec-7-enoyl-sn-glycerol 3-phosphate; 2-tetradecanoyl-sn-glycerol 3-phosphate; alpha-Linolenic acid; Carboxylate; Dodecanoate (N-C12:0); Hydrogen ion; Octadecanoate (N-C18:0); Octadecenoate (N-C18:1); PA(16:0/16:0); Palmitic acid; PE(14:0/14:0); PG(12:0/12:0); PG(14:0/14:0); PG(14:1(7Z)/14:1(7Z)); PG(16:0/16:0); PG(16:1(9Z)/16:1(9Z)); PG(18:0/18:0); PG(18:1(11Z)/18:1(11Z)); PS(10:0(3-OH)/10:0(3-OH)); PS(10:0(3-OH)/10:0); PS(10:0(3-OH)/12:0(3-OH)); PS(10:0(3-OH)/12:0); PS(10:0(3-OH)/14:0(3-OH)); PS(10:0(3-OH)/14:0); PS(10:0(3-OH)/15:0); PS(10:0(3-OH)/15:0cyclo); PS(10:0(3-OH)/16:0); PS(10:0(3-OH)/16:1(9Z)); PS(10:0(3-OH)/17:0cycw7c); PS(10:0(3-OH)/18:1(9Z)); PS(10:0(3-OH)/19:0cycv8c); PS(10:0(3-OH)/19:iso); PS(10:0/10:0(3-OH)); PS(10:0/12:0(3-OH)); PS(10:0/14:0(3-OH)); PS(10:0/19:iso); PS(12:0(3-OH)/10:0(3-OH)); PS(12:0(3-OH)/10:0); PS(12:0(3-OH)/12:0(3-OH)); PS(12:0(3-OH)/12:0); PS(12:0(3-OH)/14:0(3-OH)); PS(12:0(3-OH)/14:0); PS(12:0(3-OH)/15:0); PS(12:0(3-OH)/15:0cyclo); PS(12:0(3-OH)/16:0); PS(12:0(3-OH)/16:1(9Z)); PS(12:0(3-OH)/17:0cycw7c); PS(12:0(3-OH)/18:1(9Z)); PS(12:0(3-OH)/19:0cycv8c); PS(12:0(3-OH)/19:iso); PS(12:0/10:0(3-OH)); PS(12:0/12:0(3-OH)); PS(12:0/14:0(3-OH)); PS(12:0/19:iso); PS(14:0(3-OH)/10:0(3-OH)); PS(14:0(3-OH)/10:0); PS(14:0(3-OH)/12:0(3-OH)); PS(14:0(3-OH)/12:0); PS(14:0(3-OH)/14:0(3-OH)); PS(14:0(3-OH)/14:0); PS(14:0(3-OH)/15:0); PS(14:0(3-OH)/15:0cyclo); PS(14:0(3-OH)/16:0); PS(14:0(3-OH)/16:1(9Z)); PS(14:0(3-OH)/17:0cycw7c); PS(14:0(3-OH)/18:1(9Z)); PS(14:0(3-OH)/19:0cycv8c); PS(14:0(3-OH)/19:iso); PS(14:0/10:0(3-OH)); PS(14:0/12:0(3-OH)); PS(14:0/14:0(3-OH)); PS(14:0/19:iso); PS(15:0/10:0(3-OH)); PS(15:0/12:0(3-OH)); PS(15:0/14:0(3-OH)); PS(15:0/19:iso); PS(15:0cyclo/10:0(3-OH)); PS(15:0cyclo/12:0(3-OH)); PS(15:0cyclo/14:0(3-OH)); PS(15:0cyclo/19:iso); PS(16:0/10:0(3-OH)); PS(16:0/12:0(3-OH)); PS(16:0/14:0(3-OH)); PS(16:0/16:0); PS(16:0/19:iso); PS(16:1(9Z)/10:0(3-OH)); PS(16:1(9Z)/12:0(3-OH)); PS(16:1(9Z)/14:0(3-OH)); PS(16:1(9Z)/19:iso); PS(17:0cycw7c/10:0(3-OH)); PS(17:0cycw7c/12:0(3-OH)); PS(17:0cycw7c/14:0(3-OH)); PS(17:0cycw7c/19:iso); PS(18:1(9Z)/10:0(3-OH)); PS(18:1(9Z)/12:0(3-OH)); PS(18:1(9Z)/14:0(3-OH)); PS(18:1(9Z)/19:iso); PS(19:0cycv8c/10:0(3-OH)); PS(19:0cycv8c/12:0(3-OH)); PS(19:0cycv8c/14:0(3-OH)); PS(19:0cycv8c/19:iso); PS(19:iso/10:0(3-OH)); PS(19:iso/10:0); PS(19:iso/12:0(3-OH)); PS(19:iso/12:0); PS(19:iso/14:0(3-OH)); PS(19:iso/14:0); PS(19:iso/15:0); PS(19:iso/15:0cyclo); PS(19:iso/16:0); PS(19:iso/16:1(9Z)); PS(19:iso/17:0cycw7c); PS(19:iso/18:1(9Z)); PS(19:iso/19:0cycv8c); PS(19:iso/19:iso); tetradecanoate (n-C14:0); Tetradecenoate (N-C14:1); Water

## Gene Ontology
Component: cell part; membrane
Function: catalytic activity; hydrolase activity; hydrolase activity, acting on ester bonds; lipase activity; phospholipase activity
Process: lipid metabolic process; metabolic process; primary metabolic process

## References
PMID 9278503, PMID 8300539, PMID 1379743, PMID 6383820, PMID 7556153, PMID 9013551, PMID 10322034, PMID 16738553, PMID 6397463, PMID 6397464, PMID 2040286, PMID 3027506, PMID 11371166, PMID 10537112, PMID 11567087